Pathway figure: FLT3 Inhibitors as Maintenance Therapy after Allogeneic Stem-Cell Transplantation
Paper: FLT3 Inhibitors as Maintenance Therapy after Allogeneic Stem-Cell Transplantation. Amanda Blackmon, et al. Blood Lymphat Cancer. 2022;12:137-147. PMC9464008, F1

Caption: FLT3 signaling pathway.
